Pathway figure: Adaptive metabolic changes during S
Paper: Consequences of Metabolic Interactions during Staphylococcus aureus Infection. Tania Wong Fok Lung, et al. Toxins (Basel). 2020 Sep;12(9):581. PMC7551354, Figure 2

Caption: Adaptive metabolic changes during S. aureus infection promote chronic infection. (A). During skin infection, S. aureus SCVs adapt to local fumarate accumulation by overexpressing fumC to degrade it. This helps sustain glycolysis, given the role of fumarate as a glycolytic inhibitor. Fumarate degradation is also detrimental to the host and abrogates trained immunity, promoting recurrent infections. (B). During staphylococcal bone infection, which is often chronic, S. aureus adapts to the excess glutamate in the infected tissues by stimulating glycolysis and aspartate biosynthesis, both critical pathways for staphylococcal survival in this milieu. Staphylococcal gluconeogenesis, pentose phosphate pathway and TCA cycle were dispensable for survival during osteomyelitis. (C). S. aureus biofilms stimulate a metabolic bias in recruited monocytes, favoring oxidative phosphorylation (OXPHOS) over glycolysis and facilitating their anti-inflammatory activity and biofilm persistence. This metabolic bias is stimulated by S. aureus biofilm-derived lactate, which promotes the production of anti-inflammatory IL-10, by inhibiting histone deacetylase HDAC11 and causing unchecked HDAC6 activity and increased histone acetylation at the Il-10 promoter. Host-related activities are shown in black font and staphylococcal activities are shown in orange font.
